ubiquinol-9 biosynthesis (eukaryotic) (MetaCyc pathway)

10 reactions in ModelSEED biochemistry, ordered through shared intermediates.

1. 4-Hydroxybenzoate + Solanesyl diphosphate => PPi + Nonaprenyl-4-hydroxybenzoate
  solanesyl-diphosphate:4-hydroxybenzoate nonaprenyltransferase, rxn05034; EC 2.5.1.39
2. NADPH + O2 + H+ + Nonaprenyl-4-hydroxybenzoate => H2O + NADP + 3,4-dihydroxy-5-all-trans-nonaprenylbenzoate
  RXN-9278.c, rxn25475; EC 1.14.13.-
3. S-Adenosyl-L-methionine + 3,4-dihydroxy-5-all-trans-nonaprenylbenzoate <=> S-Adenosyl-homocysteine + H+ + 3-(3,7,11,15,19,23-nonamethyltetracosa-2,6,10,14,18,22-hexaenyl) -4-hydroxy-5-methoxy-benzoic acid
  3-nonaprenyl-4,5-dihydroxybenzoate methyltransferase, rxn22116; EC 2.1.1.114
4. H+ + 3-(3,7,11,15,19,23-nonamethyltetracosa-2,6,10,14,18,22-hexaenyl) -4-hydroxy-5-methoxy-benzoic acid => CO2 + 2-methoxy-6-(all-trans-nonaprenyl)phenol
  RXN-9284.c, rxn25480; EC 4.1.1.-
5. O2 + 2 H+ + 2-methoxy-6-(all-trans-nonaprenyl)phenol => H2O + 2-methoxy-6-all trans-nonaprenyl-2-methoxy-1,4-benzoquinol
  RXN-9241.c, rxn25468; EC 1.14.3.-
6. S-Adenosyl-L-methionine + 2-methoxy-6-all trans-nonaprenyl-2-methoxy-1,4-benzoquinol <=> S-Adenosyl-homocysteine + H+ + 2-nonaprenyl-3-methyl-6-methoxy-1,4-benzoquinol
  RXN-9242.c, rxn22111; EC 2.1.1.201
7. NADH + O2 + H+ + 2-nonaprenyl-3-methyl-6-methoxy-1,4-benzoquinol => H2O + NAD + 3-demethylubiquinol-9
  RXN-9243.c, rxn25469; EC 1.14.-.-
8. S-Adenosyl-L-methionine + 3-demethylubiquinol-9 <=> S-Adenosyl-homocysteine + H+ + ubiquinol(9)
  3-Demethylubiquinone-9 3-O-methyltransferase, rxn17428; EC 2.1.1.64
9. NADPH + O2 + H+ + 2-methoxy-6-(all-trans-nonaprenyl)phenol => H2O + NADP + 2-methoxy-6-all trans-nonaprenyl-2-methoxy-1,4-benzoquinol
  unnamed reaction, rxn41388; EC 1.14.13.M56
10. O2 + 2-nonaprenyl-3-methyl-6-methoxy-1,4-benzoquinol + Donor-H2 <=> H2O + Acceptor + 3-demethylubiquinol-9
  unnamed reaction, rxn44980

Classes: Ubiquinol Biosynthesis; Quinol and Quinone Biosynthesis; Cofactor, Prosthetic Group, Electron Carrier, and Vitamin Biosynthesis